Relations of Homo sapiens DEK in PhosphoSitePlus, through Pathway Commons

DEK has its phosphorylation controlled by AURKB [PMID 21282377, 22267324, 25159151].